Caption: Pathview analysis of DEGs. (A) Pathview pathway map of the HIPPO signaling pathway. (B) Prion disease pathway map. Colors represent the location of DEGs in this pathway, and red represents upregulated genes.
Paper: miR-22-3p as a potential biomarker for coronary artery disease based on integrated bioinformatics analysis. Minghua Zhang, et al. Front Genet. 2022;13:936937. PMC9464939, F4
Pathway figure: miR-22-3p as a potential biomarker for coronary artery disease based on integrated bioinformatics analysis
